Kinetic measurements of one enzymatic reaction
Caenorhabditis elegans: D-amino-acid oxidase (EC 1.4.3.3), daao-1 (Q95XG9). Source: Comparative characterization of three D-aspartate oxidases and one D-amino acid oxidase from Caenorhabditis elegans (PMID 20564561).
  forward direction; cofactor FAD; rate law Michaelis-Menten; recombinant; pH 8.3, 37 °C; concentration(D-Histidine) 0.001 to 0.04 M, kcat/Km(D-Histidine) 521 M^-1 s^-1, concentration(unknown compound) 0.00027 to 0.067 mg/ml, Km(D-Histidine) 0.00289 ± 0.00013 M, kcat 1.51 ± 0.02 s^-1, concentration(FAD) 6e-05 M
Homo sapiens: D-amino-acid oxidase (EC 1.4.3.3), DAO (P14920). Source: Comparative characterization of three D-aspartate oxidases and one D-amino acid oxidase from Caenorhabditis elegans (PMID 20564561).
  forward direction; tissue brain; cofactor FAD; rate law Michaelis-Menten; recombinant; pH 8.3, 37 °C; kcat/Km(D-Histidine) 162 M^-1 s^-1, concentration(unknown compound) 0.00027 to 0.067 mg/ml, concentration(FAD) 6e-05 M, kcat 0.68 ± 0.02 s^-1, concentration(D-Histidine) 0.001 to 0.04 M, Km(D-Histidine) 0.00418 ± 0.00054 M

Reaction: H2O + O2 + D-Histidine <-> NH3 + H2O2 + 1H-Imidazol-4-yl(oxo)acetic acid (SABIO-RK)